Organism: Homo sapiens
Cofactors: Biotin, 4 Manganese
EC: 6.4.1.1
Copies in the complex: 4

Reactions catalysed:
Adenosine triphosphate + Pyruvic acid + Hydrogen carbonate => Adenosine diphosphate + Phosphate + Oxalacetic acid

Function:
Pyruvate carboxylase catalyzes a 2-step reaction, involving the ATP-dependent carboxylation of the covalently attached biotin in the first step and the transfer of the carboxyl group to pyruvate in the second. Catalyzes in a tissue specific manner, the initial reactions of glucose (liver, kidney) and lipid (adipose tissue, liver, brain) synthesis from pyruvate.

Enzyme or complex: Pyruvate carboxylase, mitochondrial (PC, UniProt P11498)